Possible Homo sapiens genes, matched automatically to the figure's text: BAD, FADD, BID, XIAP
Possible Mus musculus genes, matched automatically to the figure's text: Bad, Fadd, Bid, Xiap, ap, wh

Caption: Browsing the ApoptoProteomics database. In the browse panel, the user can point to or click on different parts of the apoptotic signaling pathway and be guided to published proteomics results describing that specific part.
Paper: ApoptoProteomics, an Integrated Database for Analysis of Proteomics Data Obtained from Apoptotic Cells. Magnus Ø. Arntzen, et al. Mol Cell Proteomics. 2012 Feb;11(2):M111.010447. PMC3277752, F2
Pathway figure: Browsing the ApoptoProteomics database
